Mrln (MGI:MGI:1916813)
GO-CAM causal activity model. Organism: Mus musculus.

Annotated activities:
- Mrln acts causally upstream of or within response to wounding [PMID 24917243]
- Mrln acts causally upstream of or within negative regulation of calcium ion import into sarcoplasmic reticulum [PMID 25640239]
- Mrln has protein binding; input Atp2a2 [PMID 25640239]
- Mrln has protein binding; input Atp2a1 [PMID 25640239]
- Mrln has protein binding; input Atp2a3 [PMID 25640239]
Other statements:
- Mrln (located in sarcoplasmic reticulum membrane) [PMID 25640239]